Pathway: pentose phosphate pathway
Organism: Gibberella intermedia (Bulb rot disease fungus) (Fusarium proliferatum)

Class: Carbohydrate degradation

Sub-pathway: D-glyceraldehyde 3-phosphate and beta-D-fructose 6-phosphate from D-ribose 5-phosphate and D-xylulose 5-phosphate (non-oxidative stage)
Step 2 of 3: Transaldolase, gene FPRO05_10296, UniProt A0A075DVI9, EC 2.2.1.2
  D-sedoheptulose 7-phosphate + D-glyceraldehyde 3-phosphate = D-erythrose 4-phosphate + beta-D-fructose 6-phosphate [RHEA:17053]
